# C0-C1a:*-S2a:*-*
KEGG reaction class RC01542 (atom-type changes at the reaction centre, the different atoms and the matched atoms)

Substrate-product pairs:
  Methane / 2-(Methylthio)ethanesulfonate

Reactions:
  Coenzyme B + 2-(Methylthio)ethanesulfonate <=> Coenzyme M 7-mercaptoheptanoylthreonine-phosphate heterodisulfide + Methane (R04541)

Pathways:
  Methane metabolism (rn00680)
  Metabolic pathways (rn01100)
  Microbial metabolism in diverse environments (rn01120)
  Carbon metabolism (rn01200)

Orthologs:
  methyl-coenzyme M reductase alpha subunit [EC:2.8.4.1] (K00399)
  methyl-coenzyme M reductase beta subunit [EC:2.8.4.1] (K00401)
  methyl-coenzyme M reductase gamma subunit [EC:2.8.4.1] (K00402)
